AASDHPPT: pathway-derived functional interactions
Reactome functional interaction network. Organism: Homo sapiens.

- AASDHPPT acts on [catalysis] FASN.